Organism: Homo sapiens

Regulation collected from pathway and interaction resources:
1. hsa-miR-125b targets the mRNA of [this gene product] [miRecords; PMID 18056640]

Intercellular roles and location: intracellular, transmembrane, transmembrane predicted

Target: UGT2B28
Identifier: Q9BY64
Protein name: UDP-glucuronosyltransferase 2B28